# cembrene A synthase
EC 4.2.3.150
Class: Lyases > Carbon-oxygen lyases > Acting on phosphates
Systematic name: geranylgeranyl-diphosphate diphosphate-lyase [(R)-cembrene-A-forming]
Also called: DtcycB (gene name)

Reaction
* geranylgeranyl diphosphate = (R)-cembrene A + diphosphate

Reactions in KEGG
* Geranylgeranyl diphosphate <=> Neocembrene + Diphosphate (R10898)

Substrates
* geranylgeranyl diphosphate

Products
* (R)-cembrene A; diphosphate

Comment
* Requires Mg2+. Isolated from the bacterium Streptomyces sp. SANK 60404. This trifunctional enzyme, which contains a [4Fe-4S] cluster, also produces (R)-nephthenol and (1S,4E,8E,12E)-2,2,5,9,13-pentamethylcyclopentadeca-4,8,12-trien-1-ol. See EC 4.2.3.149, nephthenol synthase and EC 4.2.3.151, pentamethylcyclopentadecatrienol synthase.

Orthologs
* nephthenol/cembrene A/pentamethylcyclopentadecatrienol synthase (dtcycB, K20505)

History
* EC 4.2.3.150 created 2014

References
* Meguro A et al. Identification and characterization of bacterial diterpene cyclases that synthesize the cembrane skeleton. Chembiochem 14:316-21 (2013) PMID:23386483
